MNXR198075: gibberellin A4 carboxyl methyltransferase

Reaction: S-adenosyl-L-homocysteine (MNXM1102167) + methyl gibberellin A4 (MNXM1364436) + H(+) (MNXM1) = S-adenosyl-L-methionine (MNXM1363767) + Gibberellin A4 (MNXM1364183)
Mass and charge balanced.
Compounds:
- S-adenosyl-L-homocysteine (MNXM1102167; chebi:57856), C14H20N6O5S, charge 0, SMILES NC1=NC=NC2=C1N=CN2[C@@H]1O[C@H](CSCC[C@H]([NH3+])C(=O)[O-])[C@@H](O)[C@H]1O
- methyl gibberellin A4 (MNXM1364436; metacycM:CPD-12332), C20H26O5, charge 0, SMILES C=C1C[C@]23C[C@@H]1CC[C@H]2[C@@]12CC[C@H](O)[C@](C)(C(=O)O1)[C@H]2[C@@H]3C(=O)OC
- H(+) (MNXM1; mnx:PROTON), H, charge 1, SMILES [H+]
- S-adenosyl-L-methionine (MNXM1363767; chebi:59789), C15H23N6O5S, charge 1, SMILES C[S+](CC[C@H]([NH3+])C(=O)[O-])C[C@H]1O[C@@H](N2C=NC3=C2N=CN=C3N)[C@H](O)[C@@H]1O
- Gibberellin A4 (MNXM1364183; keggC:C11864), C19H24O5, charge 0, SMILES C=C1C[C@]23C[C@H]1CC[C@H]2[C@@]12CC[C@H](O)[C@](C)(C(=O)O1)[C@H]2[C@@H]3C(=O)O
EC numbers: 2.1.1.276 (gibberellin A4 carboxyl methyltransferase)

The same reaction in each source database:
- MetaCyc RXN-11359: S-adenosyl-L-methionine + gibberellin A4 => methyl gibberellin A4 + S-adenosyl-L-homocysteine
